MNXR132069: mannan-binding lectin-associated serine protease-2

Reaction: benzylthiol + N-Carboxybenzyloxyglycine-L-arginine = N-Carboxybenzyloxyglycine-L-arginine thiobenzyl ester + H2O
Not balanced or not checked.
EC numbers: 3.4.21; 3.4.21.104 (mannan-binding lectin-associated serine protease-2); 3.4.21.41 (complement subcomponent C1r); 3.4.21.42 (complement subcomponent C1s)

The same reaction in each source database:
- SABIO-RK 13482: H2O + N-Carboxybenzyloxyglycine-L-arginine thiobenzyl ester = Benzylthiol + N-Carboxybenzyloxyglycine-L-arginine
